Organisms with evidence: Malus domestica, Arabidopsis thaliana, Spinacia oleracea, Lupinus angustifolius
Source: MetaCyc

Reactions in order:
1. L-cysteine + hydrogen cyanide <=> H+ + hydrogen sulfide + 3-cyano-L-alanine (EC 4.4.1.9)
   enzyme: β-cyanoalanine synthase [Malus x domestica], encoded by CAS1 (Q1KLZ2), CAS2 (Q1KLZ1)
   enzyme: β-cyano-L-alanine synthase, gene not recorded (protein subunit of β-cyano-L-alanine synthase); cofactors: pyridoxal 5'-phosphate; inhibited by L-methionine (noncompetitive), sodium tetrahydridoborate, 3-cyano-L-alanine, EDTA, benzoate, O-acetyl-L-serine (competitive), carboxymethoxylamine
   enzyme: β-cyano-L-alanine synthase, gene not recorded
   enzyme: β-cyano-L-alanine synthase, gene not recorded; cofactors: pyridoxal 5'-phosphate; activated by pyridoxal 5'-phosphate; inhibited by sodium tetrahydridoborate, hydroxylamine
   enzyme: beta-cyanoalanine synthase [Arabidopsis thaliana], encoded by CYSC1; located in mitochondrion
   enzyme: beta-cyanoalanine synthase [Spinacia oleracea], encoded by SPIol;Bsas3;1
2. H+ + H2O + 3-cyano-L-alanine => L-asparagine (EC 4.2.1.65)
   enzyme: β-cyano-L-alanine hydratase [Lupinus angustifolius], encoded by NIT4B (Q3LRV4), NIT4A (Q5QGZ8)
   enzyme: β-cyano-L-alanine hydratase, gene not recorded (protein β-cyano-L-alanine hydrolase); inhibited by N-ethylmaleimide
   enzyme: beta-cyano-L-alanine hydratase [Arabidopsis thaliana], encoded by NIT4
3. H+ + 2 H2O + 3-cyano-L-alanine => ammonium + L-aspartate (EC 3.5.5.4)
   enzyme: β-cyano-L-alanine nitrilase, gene not recorded (protein β-cyano-L-alanine hydrolase); inhibited by N-ethylmaleimide
   enzyme: β-cyano-L-alanine nitrilase [Lupinus angustifolius], encoded by NIT4A (Q5QGZ8), NIT4B (Q3LRV4)
   enzyme: beta-cyano-L-alanine nitrilase [Arabidopsis thaliana], encoded by NIT4
   follows step 1

Genes (7): CAS1, CAS2, CYSC1, SPIol;Bsas3;1, NIT4B, NIT4A, NIT4

This is the pathway cyanide detoxification I

Identifier: ASPSYNII-PWY
Synonyms: β-cyanoalanine biosynthesis; asparagine biosynthesis II
Pathway class: Cyanide Detoxification
Linked pathways: hydrogen cyanide -> cyanide degradation
Expected taxonomic range: Embryophyta
